Candidate Homo sapiens genes, from OCR of the figure and alias matching: MIB1, MIB2, JAG1, DLL1, DLL3, ADAM10, ADAM17, NEDD4, MDM2, LNX2, NOTCH1, MAML1, EGF, NUMB, FBXW7, RNF8, HES1, HEY1, ITCH

Caption: Notch signaling pathway by ubiqutination upon binding of Jagged/Delta (JAG/DLL) ligands to the Notch receptor (N1); the endocytic system is activated in the ligand-bearing cell. This leads to two sequential proteolytic events. The first is metalloproteinase-dependent (ADAM10/17) and it releases the extracellular domain of the Notch receptor which is afterward engulfed via transendocytosis. The second proteolytic cleavage is membrane bound and dependent on γ-secretase activity. After this step, NICD (the Notch intracellular part) is released to the cytosol and transported to the nucleus where it interacts with the CSL/RBP-Jκ transcription factor and its co-factor Mastermind (MAML1). The complex is tethered to promoters of Notch target genes. For details see the text.
Paper: Ubiquitin Ligases Involved in the Regulation of Wnt, TGF-β, and Notch Signaling Pathways and Their Roles in Mouse Development and Homeostasis. Nikol Baloghova, et al. Genes (Basel). 2019 Oct;10(10):815. PMC6826584, F5
Pathway figure: Notch signaling pathway by ubiqutination upon binding of Jagged/Delta (JAG/DLL) ligands to the Notch receptor (N1); the endocytic system is activated in the ligand-bearing cell
